Potential regulatory modeling of miR126-3p and PIK3R2 in porcine GCs (pGCs)
MiR-126-3p inhibits apoptosis and promotes proliferation by targeting phosphatidylinositol 3-kinase regulatory subunit 2 in porcine ovarian granulosa cells. Xiaofeng Zhou, et al. Asian-Australas J Anim Sci. 2020 Jun;33(6):879-887. PMC7206374, F4

The potential regulatory modeling of miR126-3p and PIK3R2 in porcine GCs (pGCs). MiR-126-3p may target and inhibit the mRNA and protein expression of PIK3R2, thereby inhibiting several genes of PIK pathway, IGF1R, INSR, PDK1, and AKT1, which ultimately inhibit GCs apoptosis and promote GCs proliferation. PIK3R2, phosphatidylinositol 3-kinase regulatory subunit 2; GCs, granulosa cells; IGF1R, insulin-like growth factor 1 receptor; INSR, insulin receptor; PDK1, pyruvate dehydrogenase kinase 1; AKT1, serine/threonine kinase 1.

Possible Homo sapiens genes, matched automatically to the figure's text: PIK3R2, INSR, PDK1
